3-oxo-(11Z)-eicos-11-enoyl-CoA (cpd24280) in ModelSEED biochemistry

formula C41H66N7O18P3S, charge -4, mass 1073.0; SMILES CCCCCCCC/C=C\CCCCCCCC(=O)CC(=O)SCCNC(=O)CCNC(=O)[C@H](O)C(C)(C)COP(=O)([O-])OP(=O)([O-])OC[C@H]1O[C@@H](n2cnc3c(N)ncnc32)[C@H](O)[C@@H]1OP(=O)([O-])[O-]; InChIKey ASKKPQKSCFYPPP-FVLDFCIYSA-J

Synonyms: (11Z)-3-oxoeicosa-11-enoyl-CoA; (11Z)-3-oxoeicosa-11-enoyl-CoA(4-); (11Z)-3-oxoeicosenoyl-CoA; (11Z)-3-oxoicosa-11-enoyl-CoA; (11Z)-3-oxoicosenoyl-CoA; 3'-phosphonatoadenosine 5'-{3-[(3R)-3-hydroxy-2,2-dimethyl-4-({3-[(2-{[(11Z)-3-oxoicos-11-enoyl]sulfanyl}ethyl)amino]-3-oxopropyl}amino)-4-oxobutyl] diphosphate}; 3-keto-(11Z)-eicosa-11-enoyl-CoA(4-); 3-keto-(11Z)-eicosa-11-enoyl-coenzyme A(4-)

MetaCyc CPD-14300; ChEBI 74011

Formed in:
- H+ + Malonyl-CoA + cis-octadec-9-enoyl-coa <=> CoA + CO2 + 3-oxo-(11Z)-eicos-11-enoyl-CoA (rxn23579, EC 2.3.1.-)
- NADP + 3R-hydroxy-(11Z)-eicos-11-enoyl-CoA <=> NADPH + H+ + 3-oxo-(11Z)-eicos-11-enoyl-CoA (rxn42366)
- H+ + Malonyl-CoA + Oleoyl-CoA <=> CoA + CO2 + 3-oxo-(11Z)-eicos-11-enoyl-CoA (rxn50511)